Protein ubiquitination in Rattus norvegicus (Rat) (part 3 of 5)

Class: Protein modification

Member: Kelch-like protein 10, gene Klhl10, UniProt Q6JEL3
  Location: Cytoplasm
  Function: May be a substrate-specific adapter of a CUL3-based E3 ubiquitin-protein ligase complex which mediates the ubiquitination and subsequent proteasomal degradation of target proteins during spermatogenesis.
Member: Kelch-like protein 12, gene Klhl12, UniProt Q8R2H4
  Location: Cytoplasmic vesicle, COPII-coated vesicle
  Function: Substrate-specific adapter of a BCR (BTB-CUL3-RBX1) E3 ubiquitin ligase complex that acts as a negative regulator of Wnt signaling pathway and ER-Golgi transport. The BCR(KLHL12) complex is involved in ER-Golgi transport by regulating the size of COPII coats, thereby playing a key role in collagen export, which is required for embryonic stem (ES) cells division: BCR(KLHL12) acts by mediating monoubiquitination of SEC31 (SEC31A or SEC31B). The BCR(KLHL12) complex is also involved in neural crest specification: in response to cytosolic calcium increase, interacts with the heterodimer formed with PEF1 and PDCD6/ALG-2, leading to bridge together the BCR(KLHL12) complex and SEC31 (SEC31A or SEC31B), promoting monoubiquitination of SEC31 and subsequent collagen export. As part of the BCR(KLHL12) complex, also acts as a negative regulator of the Wnt signaling pathway by mediating ubiquitination and subsequent proteolysis of DVL3. The BCR(KLHL12) complex also mediates polyubiquitination of DRD4 and PEF1, without leading to degradation of these proteins.
Member: Kelch-like protein 15, gene Klhl15, UniProt D3ZA50
  Location: Nucleus
  Function: Substrate-specific adapter for CUL3 E3 ubiquitin-protein ligase complex. Acts as an adapter for CUL3 to target the serine/threonine-protein phosphatase 2A (PP2A) subunit PPP2R5B for ubiquitination and subsequent proteasomal degradation, thus promoting exchange with other regulatory subunits and regulating PP2A holoenzyme composition. Acts as an adapter for CUL3 to target the DNA-end resection factor RBBP8/CtIP for ubiquitination and subsequent proteasomal degradation. Through the regulation of RBBP8/CtIP protein turnover, plays a key role in DNA damage response, favoring DNA double-strand repair through error-prone non-homologous end joining (NHEJ) over error-free, RBBP8-mediated homologous recombination (HR).
Member: Kelch-like protein 17, gene Klhl17, UniProt Q8K430
  Location: Postsynaptic density. Synapse
  Function: Substrate-recognition component of some cullin-RING-based BCR (BTB-CUL3-RBX1) E3 ubiquitin-protein ligase complexes. The BCR(KLHL17) complex mediates the ubiquitination and subsequent degradation of GLUR6. May play a role in the actin-based neuronal function.
Member: Kelch-like protein 2, gene Klhl2, UniProt F1LZF0
  Location: Cytoplasm, cytoskeleton. Cell projection, ruffle. Cell projection. Cell projection, lamellipodium. Cytoplasm, cytosol
  Function: Substrate-specific adapter of a BCR (BTB-CUL3-RBX1) E3 ubiquitin ligase complex that mediates the ubiquitination of target proteins, such as NPTXR, WNK1, WNK3 and WNK4, leading most often to their proteasomal degradation (By similarity). The BCR(KLHL2) complex catalyzes ubiquitination and degradation of NPTXR (By similarity). Responsible for degradative ubiquitination of the WNK kinases WNK1, WNK3 and WNK4 (By similarity). Plays a role in the reorganization of the actin cytoskeleton (PubMed:15715669, PubMed:20504342). Promotes growth of cell projections in oligodendrocyte precursors (PubMed:15715669, PubMed:20504342).
  Evidence for the pathway: by similarity
Member: Kelch-like protein 20, gene Klhl20, UniProt D3Z8N4
  Location: Cytoplasm, perinuclear region. Golgi apparatus, trans-Golgi network. Cell projection, axon. Cell projection, dendrite
  Function: Substrate-specific adapter of a BCR (BTB-CUL3-RBX1) E3 ubiquitin-protein ligase complex involved in interferon response and anterograde Golgi to endosome transport. The BCR(KLHL20) E3 ubiquitin ligase complex mediates the ubiquitination of DAPK1, leading to its degradation by the proteasome, thereby acting as a negative regulator of apoptosis. The BCR(KLHL20) E3 ubiquitin ligase complex also specifically mediates 'Lys-33'-linked ubiquitination. Involved in anterograde Golgi to endosome transport by mediating 'Lys-33'-linked ubiquitination of CORO7, promoting interaction between CORO7 and EPS15, thereby facilitating actin polymerization and post-Golgi trafficking. Also acts as a regulator of endothelial migration during angiogenesis by controlling the activation of Rho GTPases. The BCR(KLHL20) E3 ubiquitin ligase complex acts as a regulator of neurite outgrowth by mediating ubiquitination and degradation of PDZ-RhoGEF/ARHGEF11 (By similarity).
Member: Kelch-like protein 21, gene Klhl21, UniProt D4A2K4
  Location: Cytoplasm, cytoskeleton, spindle
  Function: Substrate-specific adapter of BCR (BTB-CUL3-RBX1) E3 ubiquitin-protein ligase complex required for efficient chromosome alignment and cytokinesis. The BCR(KLHL21) E3 ubiquitin ligase complex regulates localization of the chromosomal passenger complex (CPC) from chromosomes to the spindle midzone in anaphase and mediates the ubiquitination of AURKB. Ubiquitination of AURKB by BCR(KLHL21) E3 ubiquitin ligase complex may not lead to its degradation by the proteasome (By similarity).
Member: Kelch-like protein 22, gene Klhl22, UniProt D3ZZC3
  Location: Cytoplasm, cytosol. Cytoplasm, cytoskeleton, microtubule organizing center, centrosome. Cytoplasm, cytoskeleton, spindle. Nucleus. Lysosome
  Function: Substrate-specific adapter of a BCR (BTB-CUL3-RBX1) E3 ubiquitin ligase complex required for chromosome alignment and localization of PLK1 at kinetochores. The BCR(KLHL22) ubiquitin ligase complex mediates monoubiquitination of PLK1, leading to PLK1 dissociation from phosphoreceptor proteins and subsequent removal from kinetochores, allowing silencing of the spindle assembly checkpoint (SAC) and chromosome segregation. Monoubiquitination of PLK1 does not lead to PLK1 degradation. The BCR(KLHL22) ubiquitin ligase complex is also responsible for the amino acid-stimulated 'Lys-48' polyubiquitination and proteasomal degradation of DEPDC5. Through the degradation of DEPDC5, releases the GATOR1 complex-mediated inhibition of the TORC1 pathway. It is therefore an amino acid-dependent activator within the amino acid-sensing branch of the TORC1 pathway, indirectly regulating different cellular processes including cell growth and autophagy.
  Evidence for the pathway: by similarity
Member: Kelch-like protein 25, gene Klhl25, UniProt Q4KLM4
  Function: Substrate-specific adapter of a BCR (BTB-CUL3-RBX1) E3 ubiquitin ligase complex involved in various processes, such as translation homeostasis and lipid synthesis. The BCR(KLHL25) ubiquitin ligase complex acts by mediating ubiquitination of hypophosphorylated EIF4EBP1 (4E-BP1): ubiquitination and subsequent degradation of hypophosphorylated EIF4EBP1 (4E-BP1) probably serves as a homeostatic mechanism to maintain translation and prevent eIF4E inhibition when eIF4E levels are low. The BCR(KLHL25) complex does not target EIF4EBP1 (4E-BP1) when it is hyperphosphorylated or associated with eIF4E. The BCR(KLHL25) complex also acts as a regulator of lipid synthesis by mediating ubiquitination and degradation of ACLY, thereby inhibiting lipid synthesis. BCR(KLHL25)-mediated degradation of ACLY promotes fatty acid oxidation and is required for differentiation of inducible regulatory T (iTreg) cells.
  Evidence for the pathway: by similarity
Member: Kelch-like protein 3, gene Klhl3, UniProt F1LZ52
  Location: Cytoplasm, cytoskeleton. Cytoplasm, cytosol
  Function: Substrate-specific adapter of a BCR (BTB-CUL3-RBX1) E3 ubiquitin ligase complex that acts as a regulator of ion transport in the distal nephron. The BCR(KLHL3) complex acts by mediating ubiquitination and degradation of WNK1 and WNK4, two activators of Na-Cl cotransporter SLC12A3/NCC in distal convoluted tubule cells of kidney, thereby regulating NaCl reabsorption. The BCR(KLHL3) complex also mediates ubiquitination and degradation of WNK3 (By similarity). The BCR(KLHL3) complex also mediates ubiquitination of CLDN8, a tight-junction protein required for paracellular chloride transport in the kidney, leading to its degradation (By similarity).
  Evidence for the pathway: by similarity
Member: Kelch-like protein 36, gene Klhl36, UniProt Q66HD2
  Function: Probable substrate-specific adapter of an E3 ubiquitin-protein ligase complex which mediates the ubiquitination and subsequent proteasomal degradation of target proteins.
Member: Kelch-like protein 7, gene Klhl7, UniProt Q5XHZ6
  Location: Nucleus. Cytoplasm
  Function: Substrate-specific adapter of a BCR (BTB-CUL3-RBX1) E3 ubiquitin ligase complex. The BCR(KLHL7) complex acts by mediating ubiquitination and subsequent degradation of substrate proteins. Probably mediates 'Lys-48'-linked ubiquitination (By similarity).
Member: Leucine-rich repeat-containing protein 41, gene Lrrc41, UniProt Q5M9H1
  Function: Probable substrate recognition component of an ECS (Elongin BC-CUL2/5-SOCS-box protein) E3 ubiquitin ligase complex which mediates the ubiquitination and subsequent proteasomal degradation of target proteins.
Member: Probable E3 ubiquitin-protein ligase MARCHF10, gene Marchf10, UniProt Q5XIV2, EC 2.3.2.27
  S-ubiquitinyl-[E2 ubiquitin-conjugating enzyme]-L-cysteine + [acceptor protein]-L-lysine = [E2 ubiquitin-conjugating enzyme]-L-cysteine + N(6)-ubiquitinyl-[acceptor protein]-L-lysine.
  Function: E3 ubiquitin-protein ligase (Probable). E3 ubiquitin ligases accept ubiquitin from an E2 ubiquitin-conjugating enzyme in the form of a thioester and then directly transfer the ubiquitin to targeted substrates.
Member: E3 ubiquitin-protein ligase MARCHF11, gene Marchf11, UniProt A6P320, EC 2.3.2.27
  S-ubiquitinyl-[E2 ubiquitin-conjugating enzyme]-L-cysteine + [acceptor protein]-L-lysine = [E2 ubiquitin-conjugating enzyme]-L-cysteine + N(6)-ubiquitinyl-[acceptor protein]-L-lysine.
  Location: Cytoplasmic vesicle membrane; Multi-pass membrane protein
  Function: E3 ubiquitin-protein ligase that mediates polyubiquitination of CD4. E3 ubiquitin ligases accept ubiquitin from an E2 ubiquitin-conjugating enzyme in the form of a thioester and then directly transfer the ubiquitin to targeted substrates. May play a role in ubuquitin-dependent protein sorting in developmenting spermatids.
Member: E3 ubiquitin-protein ligase MARCHF2, gene Marchf2, UniProt Q5I0I2, EC 2.3.2.27
  S-ubiquitinyl-[E2 ubiquitin-conjugating enzyme]-L-cysteine + [acceptor protein]-L-lysine = [E2 ubiquitin-conjugating enzyme]-L-cysteine + N(6)-ubiquitinyl-[acceptor protein]-L-lysine.
  Location: Endoplasmic reticulum membrane; Multi-pass membrane protein. Lysosome membrane; Multi-pass membrane protein. Endosome membrane; Multi-pass membrane protein. Golgi apparatus membrane; Multi-pass membrane protein. Cytoplasm. Cell membrane; Multi-pass membrane protein
  Evidence for the pathway: by similarity
Member: E3 ubiquitin-protein ligase MARCHF3, gene Marchf3, UniProt Q5XIE5, EC 2.3.2.27
  S-ubiquitinyl-[E2 ubiquitin-conjugating enzyme]-L-cysteine + [acceptor protein]-L-lysine = [E2 ubiquitin-conjugating enzyme]-L-cysteine + N(6)-ubiquitinyl-[acceptor protein]-L-lysine.
  Location: Cytoplasmic vesicle membrane; Multi-pass membrane protein. Early endosome membrane; Multi-pass membrane protein
Member: E3 ubiquitin-protein ligase MARCHF7, gene Marchf7, UniProt Q5XI50, EC 2.3.2.27
  S-ubiquitinyl-[E2 ubiquitin-conjugating enzyme]-L-cysteine + [acceptor protein]-L-lysine = [E2 ubiquitin-conjugating enzyme]-L-cysteine + N(6)-ubiquitinyl-[acceptor protein]-L-lysine.
  Location: Cytoplasm
  Function: E3 ubiquitin-protein ligase which may specifically enhance the E2 activity of HIP2. E3 ubiquitin ligases accept ubiquitin from an E2 ubiquitin-conjugating enzyme in the form of a thioester and then directly transfer the ubiquitin to targeted substrates (By similarity). May be involved in T-cell proliferation by regulating LIF secretion (By similarity). May play a role in lysosome homeostasis. Promotes 'Lys-6', 'Lys-11' and 'Lys-63'-linked mixed polyubiquitination on ATG14 leading to the inhibition of autophagy by impairing the interaction between ATG14 and STX7. Participates in the dopamine-mediated negative regulation of the NLRP3 inflammasome by promoting its ubiquitination and subsequent degradation (By similarity).
Member: Multiple epidermal growth factor-like domains protein 8, gene Megf8, UniProt Q9QYP0
  Location: Cell membrane; Single-pass type I membrane protein
  Function: Substrate-recognition component of the MMM ubiquitin ligase complex, a multiprotein complex that acts as a negative regulator of smoothened signaling pathway by mediating the ubiquitination and degradation of smoothened (SMO) in primary cilia. Within the MMM complex, MEGF8 both recognizes SMO and recruits the cytoplasmic E3 ubiquitin ligase MGRN1.
  Evidence for the pathway: by similarity
Member: E3 ubiquitin-protein ligase MGRN1, gene Mgrn1, UniProt Q5XIQ4, EC 2.3.2.27
  S-ubiquitinyl-[E2 ubiquitin-conjugating enzyme]-L-cysteine + [acceptor protein]-L-lysine = [E2 ubiquitin-conjugating enzyme]-L-cysteine + N(6)-ubiquitinyl-[acceptor protein]-L-lysine.
  Location: Cytoplasm, cytosol. Cell membrane; Peripheral membrane protein. Nucleus. Early endosome
  Evidence for the pathway: by similarity
Member: E3 ubiquitin-protein ligase MIB2, gene Mib2, UniProt Q68LP1, EC 2.3.2.27
  S-ubiquitinyl-[E2 ubiquitin-conjugating enzyme]-L-cysteine + [acceptor protein]-L-lysine = [E2 ubiquitin-conjugating enzyme]-L-cysteine + N(6)-ubiquitinyl-[acceptor protein]-L-lysine.
  Location: Cytoplasm. Endosome
  Function: E3 ubiquitin-protein ligase that mediates ubiquitination of Delta receptors, which act as ligands of Notch proteins. Positively regulates the Delta-mediated Notch signaling by ubiquitinating the intracellular domain of Delta, leading to endocytosis of Delta receptors.
Member: E3 ubiquitin-protein ligase MYLIP, gene Mylip, UniProt D3ZDI6, EC 2.3.2.27
  S-ubiquitinyl-[E2 ubiquitin-conjugating enzyme]-L-cysteine + [acceptor protein]-L-lysine = [E2 ubiquitin-conjugating enzyme]-L-cysteine + N(6)-ubiquitinyl-[acceptor protein]-L-lysine.
  Regulation: Can bind 1 iron ion per dimer. Iron binding seems to decrease LDLR degradation activity.
  Location: Cytoplasm. Cell membrane; Peripheral membrane protein
Member: E3 ubiquitin-protein ligase NEDD4, gene Nedd4, UniProt Q62940, EC 2.3.2.26
  S-ubiquitinyl-[E2 ubiquitin-conjugating enzyme]-L-cysteine + [acceptor protein]-L-lysine = [E2 ubiquitin-conjugating enzyme]-L-cysteine + N(6)-ubiquitinyl-[acceptor protein]-L-lysine.
  Regulation: Activated by NDFIP1- and NDFIP2-binding.
  Location: Cytoplasm. Nucleus. Cell membrane; Peripheral membrane protein
  Function: E3 ubiquitin-protein ligase which accepts ubiquitin from an E2 ubiquitin-conjugating enzyme in the form of a thioester and then directly transfers the ubiquitin to targeted substrates. Specifically ubiquitinates 'Lys-63' in target proteins (By similarity). Monoubiquitinates IGF1R at multiple sites, thus leading to receptor internalization and degradation in lysosomes. Ubiquitinates FGFR1, leading to receptor internalization and degradation in lysosomes. Promotes ubiquitination of RAPGEF2. Involved in the pathway leading to the degradation of VEGFR-2/KDFR, independently of its ubiquitin-ligase activity. Is involved in ubiquitination of ERBB4 intracellular domain E4ICD (By similarity). Part of a signaling complex composed of NEDD4, RAP2A and TNIK which regulates neuronal dendrite extension and arborization during development (PubMed:20159449). Ubiquitinates TNK2 and regulates EGF-induced degradation of EGFR and TNF2 (By similarity). Ubiquitinates BRAT1 and this ubiquitination is enhanced in the presence of NDFIP1 (By similarity). Ubiquitinates DAZAP2, leading to its proteasomal degradation (By similarity). Ubiquitinates POLR2A (By similarity). Functions as a platform to recruit USP13 to form an NEDD4-USP13 deubiquitination complex that plays a critical role in cleaving the 'Lys-48'-linked ubiquitin chains of VPS34 and then stabilizing VPS34, thus promoting the formation of autophagosomes (By similarity).
Member: E3 ubiquitin-protein ligase NEURL3, gene Neurl3, UniProt Q5M870, EC 2.3.2.27
  S-ubiquitinyl-[E2 ubiquitin-conjugating enzyme]-L-cysteine + [acceptor protein]-L-lysine = [E2 ubiquitin-conjugating enzyme]-L-cysteine + N(6)-ubiquitinyl-[acceptor protein]-L-lysine.
  Location: Cytoplasm
Member: E3 ubiquitin-protein ligase NHLRC1, gene Nhlrc1, UniProt Q6IMG5, EC 2.3.2.27
  S-ubiquitinyl-[E2 ubiquitin-conjugating enzyme]-L-cysteine + [acceptor protein]-L-lysine = [E2 ubiquitin-conjugating enzyme]-L-cysteine + N(6)-ubiquitinyl-[acceptor protein]-L-lysine.
  Location: Endoplasmic reticulum. Nucleus
Member: E3 ubiquitin-protein ligase PHF7, gene PHD finger protein 7, UniProt Q6AXW4, EC 2.3.2.27
  S-ubiquitinyl-[E2 ubiquitin-conjugating enzyme]-L-cysteine + [acceptor protein]-L-lysine = [E2 ubiquitin-conjugating enzyme]-L-cysteine + N(6)-ubiquitinyl-[acceptor protein]-L-lysine.
  Location: Nucleus
  Function: E3 ubiquitin-protein ligase which ubiquitinates histone H3 at 'Lys-14' (By similarity). Required for male fertility, via inhibition of SPOP-mediated BRDT degradation when in the presence of acetylated histone H4 in early condensing spermatids (By similarity). Stabilization of BRDT allows it to facilitate histone removal in early condensing spermatids and promote the progression of histone-to-protamine exchange (By similarity). Promotes the expression of steroidogenesis proteins in the testes, and as a result plays a role in maintaining testosterone levels and repressing osteoclastogenesis (By similarity). Promotes transcription of cardiac enhancer genes by facilitating binding of cardiac transcription factors such as MEF2C and GATA4 to target gene promoters (By similarity). Ubiquitinates histone H4 (By similarity). Ubiquitinates histone H2A and H3 as part of the nucleosome core particle (By similarity).
  Evidence for the pathway: by similarity
Member: E3 ubiquitin-protein ligase PDZRN3, gene Pdzrn3, UniProt P68907, EC 2.3.2.27
  S-ubiquitinyl-[E2 ubiquitin-conjugating enzyme]-L-cysteine + [acceptor protein]-L-lysine = [E2 ubiquitin-conjugating enzyme]-L-cysteine + N(6)-ubiquitinyl-[acceptor protein]-L-lysine.
  Location: Synapse. Cytoplasm
Member: Peroxisome assembly protein 12, gene Pex12, UniProt O88177
  Location: Peroxisome membrane; Multi-pass membrane protein
  Function: Component of a retrotranslocation channel required for peroxisome organization by mediating export of the PEX5 receptor from peroxisomes to the cytosol, thereby promoting PEX5 recycling (By similarity). The retrotranslocation channel is composed of PEX2, PEX10 and PEX12; each subunit contributing transmembrane segments that coassemble into an open channel that specifically allows the passage of PEX5 through the peroxisomal membrane (By similarity). PEX12 also regulates PEX5 recycling by activating the E3 ubiquitin-protein ligase activity of PEX10 (By similarity). When PEX5 recycling is compromised, PEX12 stimulates PEX10-mediated polyubiquitination of PEX5, leading to its subsequent degradation (By similarity).
  Evidence for the pathway: by similarity
Member: Peroxisome biogenesis factor 2, gene Pex2, UniProt P24392, EC 2.3.2.27, 2.3.2.36
  [E2 ubiquitin-conjugating enzyme]-S-ubiquitinyl-L-cysteine + [acceptor protein]-L-cysteine = [E2 ubiquitin-conjugating enzyme]-L-cysteine + [acceptor protein]-S-ubiquitinyl-L-cysteine.
  S-ubiquitinyl-[E2 ubiquitin-conjugating enzyme]-L-cysteine + [acceptor protein]-L-lysine = [E2 ubiquitin-conjugating enzyme]-L-cysteine + N(6)-ubiquitinyl-[acceptor protein]-L-lysine.
  Location: Peroxisome membrane; Multi-pass membrane protein
  Evidence for the pathway: by similarity
Member: E3 ubiquitin-protein ligase Praja-2, gene Pja2, UniProt Q63364, EC 2.3.2.27
  S-ubiquitinyl-[E2 ubiquitin-conjugating enzyme]-L-cysteine + [acceptor protein]-L-lysine = [E2 ubiquitin-conjugating enzyme]-L-cysteine + N(6)-ubiquitinyl-[acceptor protein]-L-lysine.
  Location: Cytoplasm. Cell membrane. Endoplasmic reticulum membrane; Peripheral membrane protein. Golgi apparatus membrane; Peripheral membrane protein. Synapse. Postsynaptic density. Cytoplasm, cytoskeleton, microtubule organizing center, centrosome
  Evidence for the pathway: by similarity
Member: E3 ubiquitin-protein ligase PPP1R11, gene Ppp1r11, UniProt Q6MFY6, EC 2.3.2.27
  S-ubiquitinyl-[E2 ubiquitin-conjugating enzyme]-L-cysteine + [acceptor protein]-L-lysine = [E2 ubiquitin-conjugating enzyme]-L-cysteine + N(6)-ubiquitinyl-[acceptor protein]-L-lysine.
Member: E3 ubiquitin-protein ligase parkin, gene Prkn, UniProt Q9JK66, EC 2.3.2.31
  [E2 ubiquitin-conjugating enzyme]-S-ubiquitinyl-L-cysteine + [acceptor protein]-L-lysine = [E2 ubiquitin-conjugating enzyme]-L-cysteine + [acceptor protein]-N(6)-ubiquitinyl-L-lysine. PMID:23661642
  Regulation: In the autoinhibited state the side chain of Phe-463 inserts into a hydrophobic groove in RING-0, occluding the ubiquitin acceptor site Cys-431, whereas the REP repressor element binds RING-1 and blocks its E2-binding site. Activation of PRKN requires 2 steps: (1) phosphorylation at Ser-65 by PINK1 and (2) binding to phosphorylated ubiquitin, leading to unlock repression of the catalytic Cys-431 by the RING-0 region via an allosteric mechanism and converting PRKN to its fully-active form. According to another report, phosphorylation at Ser-65 by PINK1 is not essential for activation and only binding to phosphorylated ubiquitin is essential to unlock repression. In addition, ISG15 conjugation positively regulates its ubiquitin E3 ligase activity by suppressing the intramolecular interaction that maintains its autoinhibited conformation.
  Location: Cytoplasm, cytosol. Nucleus. Endoplasmic reticulum. Mitochondrion. Mitochondrion outer membrane. Cell projection, neuron projection. Postsynaptic density. Presynapse
Member: Pre-mRNA-processing factor 19, gene Prpf19, UniProt Q9JMJ4, EC 2.3.2.27
  S-ubiquitinyl-[E2 ubiquitin-conjugating enzyme]-L-cysteine + [acceptor protein]-L-lysine = [E2 ubiquitin-conjugating enzyme]-L-cysteine + N(6)-ubiquitinyl-[acceptor protein]-L-lysine.
  Location: Nucleus. Nucleus, nucleoplasm. Cytoplasm, cytoskeleton, spindle. Cytoplasm. Lipid droplet
  Function: Ubiquitin-protein ligase which is a core component of several complexes mainly involved pre-mRNA splicing and DNA repair. Required for pre-mRNA splicing as component of the spliceosome. Core component of the PRP19C/Prp19 complex/NTC/Nineteen complex which is part of the spliceosome and participates in its assembly, its remodeling and is required for its activity. During assembly of the spliceosome, mediates 'Lys-63'-linked polyubiquitination of the U4 spliceosomal protein PRPF3. Ubiquitination of PRPF3 allows its recognition by the U5 component PRPF8 and stabilizes the U4/U5/U6 tri-snRNP spliceosomal complex. Recruited to RNA polymerase II C-terminal domain (CTD) and the pre-mRNA, it may also couple the transcriptional and spliceosomal machineries. The XAB2 complex, which contains PRPF19, is also involved in pre-mRNA splicing, transcription and transcription-coupled repair. Beside its role in pre-mRNA splicing PRPF19, as part of the PRP19-CDC5L complex, plays a role in the DNA damage response/DDR. It is recruited to the sites of DNA damage by the RPA complex where PRPF19 directly ubiquitinates RPA1 and RPA2. 'Lys-63'-linked polyubiquitination of the RPA complex allows the recruitment of the ATR-ATRIP complex and the activation of ATR, a master regulator of the DNA damage response. May also play a role in DNA double-strand break (DSB) repair by recruiting the repair factor SETMAR to altered DNA. As part of the PSO4 complex may also be involved in the DNA interstrand cross-links/ICLs repair process. In addition, may also mediate 'Lys-48'-linked polyubiquitination of substrates and play a role in proteasomal degradation (By similarity). May play a role in the biogenesis of lipid droplets (By similarity). May play a role in neural differentiation possibly through its function as part of the spliceosome (PubMed:16352598).
  Evidence for the pathway: by similarity
Member: RanBP-type and C3HC4-type zinc finger-containing protein 1, gene Rbck1, UniProt Q62921, EC 2.3.2.31, 2.3.2.-
  [E2 ubiquitin-conjugating enzyme]-S-ubiquitinyl-L-cysteine + [acceptor protein]-L-lysine = [E2 ubiquitin-conjugating enzyme]-L-cysteine + [acceptor protein]-N(6)-ubiquitinyl-L-lysine. PMID:18303026
  Regulation: E3 ubiquitin ligase activity is activated by linear ('Met-1'-linked) and 'Lys-63'-linked polyubiquitin chains.
  Location: Cytoplasm
  Function: Atypical E3 ubiquitin ligase that catalyzes ubiquitination of both proteins and carbohydrates, and which is involved in various processes, such as glycophagy, NF-kappa-B activation and regulation of inflammation (By similarity). Acts as a E3 ubiquitin-protein ligase, which accepts ubiquitin from specific E2 ubiquitin-conjugating enzymes, and then transfers it to lysine residues of protein substrates (PubMed:18303026). Also able to catalyze O-linked ubiquitination of serine and threonine residues on target proteins, instead of ubiquitinating lysine residues (By similarity). In addition to proteins, also mediates ubiquitination of carbohydrates: predominantly forms oxyester linkages and catalyzes ubiquitination of various hexoses and pentoses, such as glycogen and maltoheptaose (By similarity). Acts as a regulator of glycophagy by catalyzing ubiquitination of glycogen, thereby promoting trafficking of ubiquitin-conjugated glycogen to lysosomes, where glycogen is degraded (By similarity). Component of the LUBAC complex which conjugates linear ('Met-1'-linked) polyubiquitin chains to substrates and plays a key role in NF-kappa-B activation and regulation of inflammation (By similarity). LUBAC is recruited to signaling complexes and specifically conjugates linear polyubiquitin to substrate proteins, such as IKBKG, RIPK1 and/or RIPK2, thereby (1) interfering with TNF-induced cell death and (2) activating the canonical NF-kappa-B and the JNK signaling pathways (By similarity). The LUBAC complex is also involved in innate immunity by conjugating linear polyubiquitin chains at the surface of bacteria invading the cytosol to form the ubiquitin coat surrounding bacteria (By similarity). The bacterial ubiquitin coat acts as an 'eat-me' signal for xenophagy and promotes NF-kappa-B activation (By similarity). Together with OTULIN, the LUBAC complex regulates the canonical Wnt signaling during angiogenesis (By similarity). RBCK1 is not the catalytic subunit of the LUBAC complex and acts as a regulator by mediating monoubiquitination of LUBAC components (itself, RNF31 and SHARPIN): monoubiquitination creates substrates for 'cis'-linear ubiquitination by LUBAC, thereby attenuating linear ubiquitination of other targets ('trans'-linear ubiquitination) (By similarity). Within the LUBAC complex, RBCK1 may also catalyze O-linked ubiquitination on Ser and Thr residues of linear ubiquitin chains, generating heterotypic ubiquitin chains containing linear linkages with oxyester-linked branches (By similarity). RBCK1 also catalyzes ubiquitination of oxidized IREB2: heme and oxygen are necessary for IREB2 ubiquitination (By similarity). Promotes ubiquitination of TAB2 and IRF3 and their degradation by the proteasome (By similarity). Acts as a regulator of during Toll-like receptor signaling by mediating O-linked ubiquitination of Myddosome components IRAK1, IRAK2 and MYD88 (By similarity).
  Evidence for the pathway: curator inference (PMID:18303026)
Member: E3 ubiquitin-protein ligase rififylin, gene Rffl, UniProt Q8CIN9, EC 2.3.2.27
  S-ubiquitinyl-[E2 ubiquitin-conjugating enzyme]-L-cysteine + [acceptor protein]-L-lysine = [E2 ubiquitin-conjugating enzyme]-L-cysteine + N(6)-ubiquitinyl-[acceptor protein]-L-lysine.
  Location: Cytoplasm, cytosol. Cell membrane; Peripheral membrane protein. Recycling endosome membrane; Peripheral membrane protein
  Function: E3 ubiquitin-protein ligase that regulates several biological processes through the ubiquitin-mediated proteasomal degradation of various target proteins. Mediates 'Lys-48'-linked polyubiquitination of PRR5L and its subsequent proteasomal degradation thereby indirectly regulating cell migration through the mTORC2 complex. Also ubiquitinates the caspases CASP8 and CASP10, promoting their proteasomal degradation, to negatively regulate apoptosis downstream of death domain receptors. Also negatively regulates the tumor necrosis factor-mediated signaling pathway through targeting of RIPK1 to ubiquitin-mediated proteasomal degradation. Negatively regulates p53/TP53 through its direct ubiquitination and targeting to proteasomal degradation. Indirectly, may also negatively regulate p53/TP53 through ubiquitination and degradation of SFN. May also play a role in endocytic recycling.
  Evidence for the pathway: by similarity
Member: E3 ubiquitin-protein ligase RING1, gene Ring1, UniProt Q6MGB6, EC 2.3.2.27
  S-ubiquitinyl-[E2 ubiquitin-conjugating enzyme]-L-cysteine + [acceptor protein]-L-lysine = [E2 ubiquitin-conjugating enzyme]-L-cysteine + N(6)-ubiquitinyl-[acceptor protein]-L-lysine.
  Location: Nucleus speckle
  Function: Constitutes one of the E3 ubiquitin-protein ligases that mediate monoubiquitination of 'Lys-119' of histone H2A, thereby playing a central role in histone code and gene regulation. H2A 'Lys-119' ubiquitination gives a specific tag for epigenetic transcriptional repression and participates in X chromosome inactivation of female mammals. Essential component of a Polycomb group (PcG) multiprotein PRC1-like complex, a complex class required to maintain the transcriptionally repressive state of many genes, including Hox genes, throughout development. PcG PRC1 complex acts via chromatin remodeling and modification of histones, rendering chromatin heritably changed in its expressibility. Compared to RNF2/RING2, it does not have the main E3 ubiquitin ligase activity on histone H2A, and it may rather act as a modulator of RNF2/RING2 activity (By similarity).
Member: E3 ubiquitin-protein ligase RNF10, gene Rnf10, UniProt Q5XI59, EC 2.3.2.27
  S-ubiquitinyl-[E2 ubiquitin-conjugating enzyme]-L-cysteine + [acceptor protein]-L-lysine = [E2 ubiquitin-conjugating enzyme]-L-cysteine + N(6)-ubiquitinyl-[acceptor protein]-L-lysine.
  Location: Cytoplasm. Nucleus
  Evidence for the pathway: by similarity
Member: E3 ubiquitin-protein ligase RNF103, gene Rnf103, UniProt Q9EPZ8, EC 2.3.2.27
  S-ubiquitinyl-[E2 ubiquitin-conjugating enzyme]-L-cysteine + [acceptor protein]-L-lysine = [E2 ubiquitin-conjugating enzyme]-L-cysteine + N(6)-ubiquitinyl-[acceptor protein]-L-lysine.
  Location: Endoplasmic reticulum membrane; Multi-pass membrane protein
  Function: Acts as an E2-dependent E3 ubiquitin-protein ligase, probably involved in the ER-associated protein degradation pathway.
Member: RING finger protein 112, gene Rnf112, UniProt O70418, EC 2.3.2.27
  S-ubiquitinyl-[E2 ubiquitin-conjugating enzyme]-L-cysteine + [acceptor protein]-L-lysine = [E2 ubiquitin-conjugating enzyme]-L-cysteine + N(6)-ubiquitinyl-[acceptor protein]-L-lysine.
  Location: Membrane; Multi-pass membrane protein. Membrane; Peripheral membrane protein. Cytoplasm. Nucleus. Nucleus, nuclear body. Nucleus, nucleoplasm. Endosome. Cytoplasmic vesicle, secretory vesicle, synaptic vesicle. Postsynaptic density. Perikaryon. Cell projection, neuron projection
  Evidence for the pathway: curator inference
